A glycan

Properties:
* Mass: 1202.1
* Composition: (Gal)2 (GlcNAc)2 (Man)1 (Neu5Ac)1

The glycan described above: (Gal)2 (GlcNAc)2 (Man)1 (Neu5Ac)1
KEGG glycan G05813

Cross-references:
* CCSD
* GlyTouCan: G31042LK
* JCGGDB: JCGG-STR011939
